Regulon: PyrR regulon
Species: Streptococcus suis 05ZYH33
Database: RegPrecise 3
Biological process: Pyrimidine metabolism
Effector: PyrR
Regulator family: RF00515
Regulog: PyrR - Streptococcaceae
Regulator type: RNA regulatory element
Size: 10 genes in 6 operons
Method: comparative genomics reconstruction; positions are relative to the first gene's start codon

Regulated operons:
- pyrF-SSU05_1008-pyrE. Element: TATCTCCTTTAACTA... at -131 (score 56.5). Genes: pyrF (SSU05_1009): Orotidine 5'-phosphate decarboxylase (EC 4.1.1.23); SSU05_1008: hypothetical protein; pyrE (SSU05_1007): Orotate phosphoribosyltransferase (EC 2.4.2.10).
- pyrK. Element: TATATCCTTTAACTG... at -40 (score 52.9). Genes: pyrK (SSU05_1011): Dihydroorotate dehydrogenase electron transfer subunit (EC 1.3.3.1).
- pyrP-pyrP. Element: GTAGGTTTTTAAACT... at -94 (score 25.1). Genes: pyrP (SSU05_1937): Xanthine/uracil permease; pyrP (SSU05_1935): Xanthine/uracil permease.
- carB. Element: TCTTATTTAATGTCG... at -127 (score 22.1). Genes: carB (SSU05_0792): Carbamoyl-phosphate synthase large chain (EC 6.3.5.5).
- carA. Element: TCTTATTTAATGTCG... at -193 (score 23.2). Genes: carA (SSU05_0791): Carbamoyl-phosphate synthase small chain (EC 6.3.5.5).
- pyrR-pyrB. Element: AATCCTTTAAAACCT... at -125 (score 62.8). Genes: pyrR (SSU05_0789): Uracil phosphoribosyltransferase (EC 2.4.2.9) / Pyrimidine operon regulatory protein PyrR; pyrB (SSU05_0790): Aspartate carbamoyltransferase (EC 2.1.3.2).
